HDL cholesteryl ester
Cricetinae, Comparative Toxicogenomics Database, MeSH C059714

Interactions in context:
- LIPC protein results in increased uptake of HDL cholesteryl ester (PMID 12611911)
- Proteoglycans deficiency inhibits the reaction [LIPC protein results in increased uptake of HDL cholesteryl ester] (PMID 12611911)
- SCARB1 protein promotes the reaction [LIPC protein results in increased uptake of HDL cholesteryl ester] (PMID 12611911)
- SCARB1 protein results in increased uptake of HDL cholesteryl ester (PMID 12611911)
